Relations of Homo sapiens RNF167 in Comparative Toxicogenomics Database, through Pathway Commons
Gene-to-gene relations here were derived automatically, often by joining two papers through a shared chemical. They need not mean that one gene acts on the other.

RNF167 has its expression controlled by INS [PMID 28628672].
RNF167 is affected by 3-isobutyl-1-methyl-7H-xanthine [PMID 28628672]; Arsenic Trioxide [PMID 20458559]; Delta(9)-tetrahydrocannabinol [PMID 29691375]; acrolein [PMID 32845096]; antimycin A [PMID 33512557]; aristolochic acid A [PMID 33212167]; bisphenol A [PMID 33670352, 37894381]; bisphenol F [PMID 28628672]; cadmium atom [PMID 35301059]; cobalt dichloride [PMID 19376846]; dexamethasone [PMID 28628672]; diuron [PMID 35967413]; indometacin [PMID 28628672]; ozone [PMID 32845096]; picoxystrobin [PMID 33512557]; sunitinib [PMID 31533062]; temozolomide [PMID 31758290]; testosterone [PMID 33359661]; trichostatin A [PMID 28542535]; valproic acid [PMID 29154799]; zoledronic acid [PMID 20977926].